MNXR117680: reaction in the MetaNetX namespace

Reaction: (4S)-4-(5,5-dimethylcyclohex-1-en-1-yl)cyclohex-1-ene-1-carbaldehyde + an oxidized flavin + 2 H2O = [(4S)-4-(5,5-dimethylcyclohex-1-en-1-yl)-cyclohex-1-en-1-yl]methanol + a reduced flavin + O2
Not balanced or not checked.
Compounds:
- (4S)-4-(5,5-dimethylcyclohex-1-en-1-yl)cyclohex-1-ene-1-carbaldehyde (MNXM10158; chebi:141851), C15H22O, charge 0, SMILES CC1(C)CCC=C([C@@H]2CC=C(C=O)CC2)C1
- an oxidized flavin (MNXM729100; chebi:60531), C12H8N4O2*, charge -1, SMILES [*]N1C2=CC(C)=C(C)C=C2N=C2C(=O)[N-]C(=O)N=C21
- H2O (WATER; mnx:WATER), H2O, charge 0, SMILES [H]O[H]
- [(4S)-4-(5,5-dimethylcyclohex-1-en-1-yl)-cyclohex-1-en-1-yl]methanol (MNXM10484; chebi:141850), C15H24O, charge 0, SMILES CC1(C)CCC=C([C@@H]2CC=C(CO)CC2)C1
- a reduced flavin (MNXM728238; chebi:62787), C12H11N4O2*, charge 0, SMILES [*]N1C2=CC(C)=C(C)C=C2NC2=C1NC(=O)NC2=O
- O2 (MNXM735438; chebi:15379), O2, charge 0, SMILES O=O

The same reaction in each source database:
- MetaCyc RXN-12657: [(4S)-4-(5,5-dimethylcyclohex-1-en-1-yl)-cyclohex-1-en-1-yl] methanol + dioxygen + a reduced [NADPH-hemoprotein reductase] => (4S)-4-(5,5-dimethylcyclohex-1-en-1-yl)cyclohex-1-ene-1-carbaldehyde + 2 H2O + an oxidized [NADPH-hemoprotein reductase]
